polypeptide N-acetylgalactosaminyltransferase
Rhea reaction RHEA:52424

Enzyme classification: EC 2.4.1.41, polypeptide N-acetylgalactosaminyltransferase
Equation: L-threonyl-[protein] + UDP-N-acetyl-alpha-D-galactosamine = a 3-O-[N-acetyl-alpha-D-galactosaminyl]-L-threonyl-[protein] + UDP + H(+)
Participants:
- L-threonyl-[protein]: GENERIC:11060; reactive part L-threonine residue (CHEBI:30013)
- UDP-N-acetyl-alpha-D-galactosamine [UDP-N-acetyl-α-D-galactosamine(2−)]: CHEBI:67138; formula C17H25N3O17P2, charge -2; SMILES CC(=O)N[C@H]1[C@@H](OP(=O)([O-])OP(=O)([O-])OC[C@H]2O[C@@H](n3ccc(=O)[nH]c3=O)[C@H](O)[C@@H]2O)O[C@H](CO)[C@H](O)[C@@H]1O
- a 3-O-[N-acetyl-alpha-D-galactosaminyl]-L-threonyl-[protein]: GENERIC:11689; reactive part a 3-O-[N-acetyl-alpha-D-galactosaminyl]-L-threonine residue (CHEBI:87075)
- UDP [UDP(3−)]: CHEBI:58223; formula C9H11N2O12P2, charge -3; SMILES O=c1ccn([C@@H]2O[C@H](COP(=O)([O-])OP(=O)([O-])[O-])[C@@H](O)[C@H]2O)c(=O)[nH]1
- H(+) [hydron]: CHEBI:15378; formula H, charge 1; SMILES [H+]
Reaction SMILES (left to right): *N[C@H](C(*)=O)[C@@H](C)O.CC(=O)N[C@H]1[C@@H](OP(=O)([O-])OP(=O)([O-])OC[C@H]2O[C@@H](N3C=CC(=O)NC3=O)[C@H](O)[C@@H]2O)O[C@H](CO)[C@H](O)[C@@H]1O>>*N[C@H](C(*)=O)[C@@H](C)O[C@H]1O[C@H](CO)[C@H](O)[C@H](O)[C@H]1NC(C)=O.O=C1C=CN([C@@H]2O[C@H](COP(=O)([O-])OP(=O)([O-])[O-])[C@@H](O)[C@H]2O)C(=O)N1.[H+]
Status: approved, chemically balanced.
Cross-references: MetaCyc 2.4.1.41-RXN

Enzymes curated in Swiss-Prot (67 proteins, 13 organisms):
- Biomphalaria glabrata (Bloodfluke planorb) (Freshwater snail): Polypeptide N-acetylgalactosaminyltransferase (S5S833; experimental; PMID:23877648, PMID:25338825, PMID:31396754)
- Bos taurus (Bovine): GALNT1, Polypeptide N-acetylgalactosaminyltransferase 1 (Q07537; experimental; PMID:3082881, PMID:7685345); GALNT6, Polypeptide N-acetylgalactosaminyltransferase 6 (Q5EA41; by similarity)
- Caenorhabditis elegans: gly-10, Putative polypeptide N-acetylgalactosaminyltransferase 10 (O45947); gly-3, Polypeptide N-acetylgalactosaminyltransferase 3 (P34678; experimental; PMID:9525933); gly-11, Putative polypeptide N-acetylgalactosaminyltransferase 11 (Q7K755); gly-4, Polypeptide N-acetylgalactosaminyltransferase 4 (Q8I136; experimental; PMID:9525933); gly-5, Polypeptide N-acetylgalactosaminyltransferase 5 (Q95ZJ1)
- Drosophila melanogaster (Fruit fly): Pgant6, N-acetylgalactosaminyltransferase 6 (Q6WV16; experimental; PMID:12829714); Pgant5, Polypeptide N-acetylgalactosaminyltransferase 5 (Q6WV17; experimental; PMID:12829714, PMID:18669915); Pgant2, Polypeptide N-acetylgalactosaminyltransferase 2 (Q6WV19; experimental; PMID:12829714, PMID:18669915); Pgant1, Polypeptide N-acetylgalactosaminyltransferase 1 (Q6WV20; experimental; PMID:12829714); Pgant4, N-acetylgalactosaminyltransferase 4 (Q8IA42; experimental; PMID:12829714); pgant10, Putative polypeptide N-acetylgalactosaminyltransferase 10 (Q8IA43); Pgant9, Putative polypeptide N-acetylgalactosaminyltransferase 9 (Q8MRC9; experimental; PMID:30158631); Pgant7, N-acetylgalactosaminyltransferase 7 (Q8MV48; experimental; PMID:11925450, PMID:12829714); Pgant35A, Polypeptide N-acetylgalactosaminyltransferase 35A (Q8MVS5; experimental; PMID:11925446, PMID:11925450, PMID:12829714); pgant13, Putative polypeptide N-acetylgalactosaminyltransferase 13 (Q8MYY6); Pgant8, Polypeptide N-acetylgalactosaminyltransferase 8 (Q9VUT6; experimental; PMID:12829714); Pgant3, Polypeptide N-acetylgalactosaminyltransferase 3 (Q9Y117; experimental; PMID:12829714)
- Homo sapiens (Human): GALNT2, Polypeptide N-acetylgalactosaminyltransferase 2 (Q10471; experimental; PMID:16207894, PMID:16434399, PMID:25939779, PMID:7592619); GALNT1, Polypeptide N-acetylgalactosaminyltransferase 1 (Q10472; physiological direction left-to-right; experimental; PMID:8690719, PMID:9295285); GALNT3, Polypeptide N-acetylgalactosaminyltransferase 3 (Q14435; experimental; PMID:16638743, PMID:31932717, PMID:8663203, PMID:9295285); GALNTL6, Polypeptide N-acetylgalactosaminyltransferase-like 6 (Q49A17); GALNT17, Polypeptide N-acetylgalactosaminyltransferase 17 (Q6IS24; by similarity); GALNT18, Polypeptide N-acetylgalactosaminyltransferase 18 (Q6P9A2; physiological direction left-to-right; curator inference; PMID:22186971); GALNT5, Polypeptide N-acetylgalactosaminyltransferase 5 (Q7Z7M9); GALNT7, N-acetylgalactosaminyltransferase 7 (Q86SF2; experimental; PMID:10544240, PMID:11925450); GALNT10, Polypeptide N-acetylgalactosaminyltransferase 10 (Q86SR1; experimental; PMID:12417297); GALNT13, Polypeptide N-acetylgalactosaminyltransferase 13 (Q8IUC8; physiological direction left-to-right; experimental; PMID:12407114, PMID:22186971); GALNT12, Polypeptide N-acetylgalactosaminyltransferase 12 (Q8IXK2; experimental; PMID:12135769); GALNT15, Polypeptide N-acetylgalactosaminyltransferase 15 (Q8N3T1; experimental; PMID:15147861); GALNT16, Polypeptide N-acetylgalactosaminyltransferase 16 (Q8N428; experimental; PMID:22186971); GALNT4, Polypeptide N-acetylgalactosaminyltransferase 4 (Q8N4A0; experimental; PMID:10984485, PMID:16207894, PMID:29208955, PMID:9804815); GALNT6, Polypeptide N-acetylgalactosaminyltransferase 6 (Q8NCL4; experimental; PMID:10464263, PMID:31932717); GALNT11, Polypeptide N-acetylgalactosaminyltransferase 11 (Q8NCW6; experimental; PMID:11925450, PMID:16207894); GALNT14, Polypeptide N-acetylgalactosaminyltransferase 14 (Q96FL9; experimental; PMID:12507512); GALNT9, Polypeptide N-acetylgalactosaminyltransferase 9 (Q9HCQ5; experimental; PMID:12407114); GALNT8, Probable polypeptide N-acetylgalactosaminyltransferase 8 (Q9NY28; by similarity)
- Mus musculus (Mouse): Galnt4, Polypeptide N-acetylgalactosaminyltransferase 4 (O08832; experimental; PMID:9153242); Galnt1, Polypeptide N-acetylgalactosaminyltransferase 1 (O08912; physiological direction left-to-right; experimental; PMID:10037781, PMID:9153242); Galnt3, Polypeptide N-acetylgalactosaminyltransferase 3 (P70419; experimental; PMID:8912633); Galnt10, Polypeptide N-acetylgalactosaminyltransferase 10 (Q6P9S7); Galnt2, Polypeptide N-acetylgalactosaminyltransferase 2 (Q6PB93); Galnt17, Polypeptide N-acetylgalactosaminyltransferase 17 (Q7TT15; by similarity); Galnt7, N-acetylgalactosaminyltransferase 7 (Q80VA0; by similarity); Galnt12, Polypeptide N-acetylgalactosaminyltransferase 12 (Q8BGT9); Galnt14, Polypeptide N-acetylgalactosaminyltransferase 14 (Q8BVG5); Galnt5, Polypeptide N-acetylgalactosaminyltransferase 5 (Q8C102); Galnt6, Polypeptide N-acetylgalactosaminyltransferase 6 (Q8C7U7; by similarity); Galnt13, Polypeptide N-acetylgalactosaminyltransferase 13 (Q8CF93; curator inference; PMID:27629416, PMID:8618846); Galnt18, Polypeptide N-acetylgalactosaminyltransferase 18 (Q8K1B9; physiological direction left-to-right; by similarity); Galnt11, Polypeptide N-acetylgalactosaminyltransferase 11 (Q921L8); Galnt15, Polypeptide N-acetylgalactosaminyltransferase 15 (Q9D2N8); Galnt16, Polypeptide N-acetylgalactosaminyltransferase 16 (Q9JJ61)
- Rattus norvegicus (Rat): Galnt5, Polypeptide N-acetylgalactosaminyltransferase 5 (O88422; experimental; PMID:9765313); Galnt1, Polypeptide N-acetylgalactosaminyltransferase 1 (Q10473; physiological direction left-to-right; experimental; PMID:12199709, PMID:12364335, PMID:12419318); Galnt11, Polypeptide N-acetylgalactosaminyltransferase 11 (Q6P6V1); Galnt13, Polypeptide N-acetylgalactosaminyltransferase 13 (Q6UE39; physiological direction left-to-right; by similarity); Galnt10, Polypeptide N-acetylgalactosaminyltransferase 10 (Q925R7; experimental; PMID:11278534); Galnt7, N-acetylgalactosaminyltransferase 7 (Q9R0C5; by similarity)
- Sus scrofa (Pig): GALNT1, Polypeptide N-acetylgalactosaminyltransferase 1 (Q29121; physiological direction left-to-right; experimental; PMID:8748160)
- Taeniopygia guttata (Zebra finch) (Poephila guttata): GALNT3, Polypeptide N-acetylgalactosaminyltransferase 3 (H0ZAB5; experimental; PMID:31932717)
- Caenorhabditis briggsae: gly-10, Putative polypeptide N-acetylgalactosaminyltransferase 10 (A8Y236)
- Macaca fascicularis (Crab-eating macaque) (Cynomolgus monkey): GALNT9, Polypeptide N-acetylgalactosaminyltransferase 9 (Q9GM01; by similarity)
- Pongo abelii (Sumatran orangutan) (Pongo pygmaeus abelii): GALNT7, N-acetylgalactosaminyltransferase 7 (Q5RFJ6; by similarity)
- Xenopus tropicalis (Western clawed frog) (Silurana tropicalis): galnt11, Polypeptide N-acetylgalactosaminyltransferase 11 (Q6DJR8)

Literature: PMID:12770766, PMID:7685345, PMID:7592619, PMID:9153242, PMID:16434399, PMID:6809738
